Relations of Homo sapiens LILRP2 in Comparative Toxicogenomics Database, through Pathway Commons

LILRP2 is affected by 17beta-estradiol [PMID 31614463]; benzo[a]pyrene [PMID 27901495]; hydroquinone [PMID 29221148]; hydroquinone O-beta-D-glucopyranoside [PMID 17103032].